MNXR204681: reaction in the MetaNetX namespace

Reaction: KDO(2)-lipid IV(A) with laurate + Myristoyl-ACP (n-C14:0ACP) = acyl carrier protein + alpha-Kdo-(2->4)-alpha-Kdo-(2->6)-lipid A (E. coli)
Not balanced or not checked.
Compounds:
- KDO(2)-lipid IV(A) with laurate (MNXM1560635; vmhM:kdo2lipid4L), C96H170N2O38P2, charge -6, SMILES CCCCCCCCCCCC(=O)OC(CCCCCCCCCCC)CC([O-])=NC1C(OCC2OC(OP(=O)(O)O)C(N=C([O-])CC(O)CCCCCCCCCCC)C(OC(=O)CC(O)CCCCCCCCCCC)C2O)OC(COC2(C(=O)[O-])CC(OC3(C(=O)[O-])CC(O)C(O)C(C(O)CO)O3)C(O)C(C(O)CO)O2)C(OP(=O)([O-])[O-])C1OC(=O)CC(O)CCCCCCCCCCC
- Myristoyl-ACP (n-C14:0ACP) (MNXM1564030; vmhM:myrsACP), C14H27OS*, charge 0, SMILES [*]SC(=O)CCCCCCCCCCCCC
- acyl carrier protein (MNXM1563620; vmhM:ACP), H4S*, charge 0, SMILES [H]S[*]([H])([H])[H]
- alpha-Kdo-(2->4)-alpha-Kdo-(2->6)-lipid A (E. coli) (MNXM730505; chebi:58540), C110H196N2O39P2, charge -6, SMILES CCCCCCCCCCCCCC(=O)O[C@H](CCCCCCCCCCC)CC(=O)O[C@@H]1[C@@H](NC(=O)C[C@@H](CCCCCCCCCCC)OC(=O)CCCCCCCCCCC)[C@H](OC[C@H]2O[C@H](OP(=O)([O-])[O-])[C@H](NC(=O)C[C@H](O)CCCCCCCCCCC)[C@@H](OC(=O)C[C@H](O)CCCCCCCCCCC)[C@@H]2O)O[C@H](CO[C@]2(C(=O)[O-])C[C@@H](O[C@]3(C(=O)[O-])C[C@@H](O)[C@@H](O)[C@@H]([C@H](O)CO)O3)[C@@H](O)[C@@H]([C@H](O)CO)O2)[C@H]1OP(=O)([O-])[O-]

The same reaction in each source database:
- VMH EDTXS2: Myristoyl-ACP (n-C14:0ACP) + KDO(2)-lipid IV(A) with laurate => acyl carrier protein + KDO(2)-lipid (A)
